Oxidative phosphorylation in Nycticebus coucang (Malaysian slow loris) (Tardigradus coucang)

Class: Energy metabolism

Member: Cytochrome c oxidase subunit 5A, mitochondrial, gene COX5A, UniProt B0VYY2
  Location: Mitochondrion inner membrane; Peripheral membrane protein; Matrix side
  Function: Component of the cytochrome c oxidase, the last enzyme in the mitochondrial electron transport chain which drives oxidative phosphorylation. The respiratory chain contains 3 multisubunit complexes succinate dehydrogenase (complex II, CII), ubiquinol-cytochrome c oxidoreductase (cytochrome b-c1 complex, complex III, CIII) and cytochrome c oxidase (complex IV, CIV), that cooperate to transfer electrons derived from NADH and succinate to molecular oxygen, creating an electrochemical gradient over the inner membrane that drives transmembrane transport and the ATP synthase. Cytochrome c oxidase is the component of the respiratory chain that catalyzes the reduction of oxygen to water. Electrons originating from reduced cytochrome c in the intermembrane space (IMS) are transferred via the dinuclear copper A center (CU(A)) of subunit 2 and heme A of subunit 1 to the active site in subunit 1, a binuclear center (BNC) formed by heme A3 and copper B (CU(B)). The BNC reduces molecular oxygen to 2 water molecules using 4 electrons from cytochrome c in the IMS and 4 protons from the mitochondrial matrix.
  Evidence for the pathway: by similarity
Member: Cytochrome c oxidase subunit 6C, gene COX6C, UniProt Q7YRJ8
  Location: Mitochondrion inner membrane; Single-pass membrane protein
  Function: Component of the cytochrome c oxidase, the last enzyme in the mitochondrial electron transport chain which drives oxidative phosphorylation. The respiratory chain contains 3 multisubunit complexes succinate dehydrogenase (complex II, CII), ubiquinol-cytochrome c oxidoreductase (cytochrome b-c1 complex, complex III, CIII) and cytochrome c oxidase (complex IV, CIV), that cooperate to transfer electrons derived from NADH and succinate to molecular oxygen, creating an electrochemical gradient over the inner membrane that drives transmembrane transport and the ATP synthase. Cytochrome c oxidase is the component of the respiratory chain that catalyzes the reduction of oxygen to water. Electrons originating from reduced cytochrome c in the intermembrane space (IMS) are transferred via the dinuclear copper A center (CU(A)) of subunit 2 and heme A of subunit 1 to the active site in subunit 1, a binuclear center (BNC) formed by heme A3 and copper B (CU(B)). The BNC reduces molecular oxygen to 2 water molecules using 4 electrons from cytochrome c in the IMS and 4 protons from the mitochondrial matrix.
  Evidence for the pathway: by similarity
Member: Cytochrome c oxidase subunit 8A, mitochondrial, gene COX8A, UniProt Q863G2
  Location: Mitochondrion inner membrane; Single-pass membrane protein
  Function: Component of the cytochrome c oxidase, the last enzyme in the mitochondrial electron transport chain which drives oxidative phosphorylation. The respiratory chain contains 3 multisubunit complexes succinate dehydrogenase (complex II, CII), ubiquinol-cytochrome c oxidoreductase (cytochrome b-c1 complex, complex III, CIII) and cytochrome c oxidase (complex IV, CIV), that cooperate to transfer electrons derived from NADH and succinate to molecular oxygen, creating an electrochemical gradient over the inner membrane that drives transmembrane transport and the ATP synthase. Cytochrome c oxidase is the component of the respiratory chain that catalyzes the reduction of oxygen to water. Electrons originating from reduced cytochrome c in the intermembrane space (IMS) are transferred via the dinuclear copper A center (CU(A)) of subunit 2 and heme A of subunit 1 to the active site in subunit 1, a binuclear center (BNC) formed by heme A3 and copper B (CU(B)). The BNC reduces molecular oxygen to 2 water molecules using 4 electrons from cytochrome c in the IMS and 4 protons from the mitochondrial matrix.
  Evidence for the pathway: by similarity
